Category: Synaptosomal Vesicle Fusion Pore (SVF-Pore)
Organism: Homo sapiens
Source: TCDB, family

Members (18):
- DYSF, MYOF, NSF, OTOF, RABGEF1, SNAP23, SNAP25, SNAPIN, STX6, STXBP1, SYT1, TRIM72, VAMP1, VAMP2, VAMP3, VAMP8, VTI1B, YKT6